# phosphomannomutase (SEC53, UniProt P07283)

Organism: Saccharomyces cerevisiae S288C
EC: 5.4.2.8

## Function
Involved in the synthesis of the GDP-mannose and dolichol-phosphate-mannose required for a number of critical mannosyl transfer reactions.

## Reactions catalysed
Mannose 6-phosphate => D-Mannose 1-phosphate